Vehicle Emissions (part 2 of 3)
Rattus norvegicus, Comparative Toxicogenomics Database, MeSH D001335

- [Vehicle Emissions results in increased abundance of Air Pollutants] which results in decreased expression of HMOX1 mRNA (PMID 38466202)
- [Vehicle Emissions results in increased abundance of Particulate Matter] which results in increased expression of HMOX1 mRNA (PMID 36174737)
- 2-chloro-5-nitrobenzanilide promotes the reaction [Vehicle Emissions results in increased expression of ICAM1 protein] (PMID 24192212)
- hydroxysafflor yellow A inhibits the reaction [2-chloro-5-nitrobenzanilide promotes the reaction [Vehicle Emissions results in increased expression of ICAM1 protein]] (PMID 24192212)
- hydroxysafflor yellow A inhibits the reaction [Vehicle Emissions results in increased expression of ICAM1 protein] (PMID 24192212)
- diphenyldiselenide inhibits the reaction [[Vehicle Emissions results in increased abundance of Particulate Matter] which results in decreased expression of IL10 mRNA] (PMID 36174737)
- [Vehicle Emissions results in increased abundance of Particulate Matter] which results in decreased expression of IL10 mRNA (PMID 36174737)
- [Vehicle Emissions results in increased abundance of Particulate Matter] which results in decreased expression of IL10 protein (PMID 24536021)
- [Vehicle Emissions results in increased abundance of Air Pollutants] which results in decreased expression of IL1B mRNA (PMID 38466202)
- [[Vehicle Emissions results in increased abundance of Air Pollutants] which results in increased abundance of Particulate Matter] which results in increased expression of IL1B protein (PMID 35867597)
- Vitamin E inhibits the reaction [Vehicle Emissions results in increased expression of IL1B mRNA] (PMID 18234736)
- [[Vehicle Emissions results in increased abundance of Air Pollutants] which results in increased abundance of Particulate Matter] which results in decreased expression of IL33 mRNA (PMID 35867597)
- 2-chloro-5-nitrobenzanilide promotes the reaction [Vehicle Emissions results in increased expression of IL6 protein] (PMID 24192212)
- hydroxysafflor yellow A inhibits the reaction [2-chloro-5-nitrobenzanilide promotes the reaction [Vehicle Emissions results in increased expression of IL6 protein]] (PMID 24192212)
- hydroxysafflor yellow A inhibits the reaction [Vehicle Emissions results in increased expression of IL6 protein] (PMID 24192212)
- [Vehicle Emissions results in increased abundance of Air Pollutants] which affects the expression of IL6 mRNA (PMID 38466202)
- [[Vehicle Emissions results in increased abundance of Air Pollutants] which results in increased abundance of Particulate Matter] which results in increased expression of IL6 mRNA (PMID 35867597)
- [[Vehicle Emissions results in increased abundance of Air Pollutants] which results in increased abundance of Particulate Matter] which results in increased expression of IL6 protein (PMID 35867597)
- [Vehicle Emissions results in increased abundance of Particulate Matter] which results in increased expression of IL6 protein (PMID 30692026)
- Vitamin E inhibits the reaction [Vehicle Emissions results in increased expression of IL6 mRNA] (PMID 18234736)
- Vitamin E inhibits the reaction [Vehicle Emissions results in increased expression of IL6 protein] (PMID 18234736)
- 2-chloro-5-nitrobenzanilide promotes the reaction [Vehicle Emissions results in increased expression of ITGB3 protein] (PMID 24192212)
- hydroxysafflor yellow A inhibits the reaction [2-chloro-5-nitrobenzanilide promotes the reaction [Vehicle Emissions results in increased expression of ITGB3 protein]] (PMID 24192212)
- hydroxysafflor yellow A inhibits the reaction [Vehicle Emissions results in increased expression of ITGB3 protein] (PMID 24192212)
- Vehicle Emissions results in decreased expression of and results in increased phosphorylation of JUN protein (PMID 18474546)
- Quercetin inhibits the reaction [[Vehicle Emissions results in increased abundance of Particulate Matter] which results in increased expression of MAP1LC3B mRNA] (PMID 34751495)
- Quercetin inhibits the reaction [[Vehicle Emissions results in increased abundance of Particulate Matter] which results in increased expression of MAP1LC3B protein] (PMID 34751495)
- [Vehicle Emissions results in increased abundance of Particulate Matter] which results in increased expression of MAP1LC3B mRNA (PMID 34751495)
- [Vehicle Emissions results in increased abundance of Particulate Matter] which results in increased expression of MAP1LC3B protein (PMID 34751495)
- Acetylcysteine inhibits the reaction [Vehicle Emissions results in increased phosphorylation of MAPK1 protein] (PMID 17645304)
- prolinedithiocarbamate inhibits the reaction [Vehicle Emissions results in increased phosphorylation of MAPK1 protein] (PMID 17645304)
- Acetylcysteine inhibits the reaction [Vehicle Emissions results in increased phosphorylation of MAPK3 protein] (PMID 17645304)
- prolinedithiocarbamate inhibits the reaction [Vehicle Emissions results in increased phosphorylation of MAPK3 protein] (PMID 17645304)
- 2-chloro-5-nitrobenzanilide promotes the reaction [Vehicle Emissions results in increased expression of MMP9 protein] (PMID 24192212)
- hydroxysafflor yellow A inhibits the reaction [2-chloro-5-nitrobenzanilide promotes the reaction [Vehicle Emissions results in increased expression of MMP9 protein]] (PMID 24192212)
- hydroxysafflor yellow A inhibits the reaction [Vehicle Emissions results in increased expression of MMP9 protein] (PMID 24192212)
- diphenyldiselenide promotes the reaction [[Vehicle Emissions results in increased abundance of Particulate Matter] which results in increased expression of NFE2L2 mRNA] (PMID 36174737)
- [Vehicle Emissions results in increased abundance of Particulate Matter] which results in increased expression of NFE2L2 mRNA (PMID 36174737)
- diphenyldiselenide inhibits the reaction [[Vehicle Emissions results in increased abundance of Particulate Matter] which results in increased expression of NFKB1 mRNA] (PMID 36174737)
- [Vehicle Emissions results in increased abundance of Particulate Matter] which results in increased expression of NFKB1 mRNA (PMID 36174737)
- [Vehicle Emissions results in increased abundance of Particulate Matter] which results in decreased expression of NOS1 mRNA (PMID 30692026)
- [Vehicle Emissions results in increased abundance of Particulate Matter] which results in decreased expression of NOS1 protein (PMID 30692026)
- [Vehicle Emissions results in increased abundance of Air Pollutants] which results in decreased expression of NOS2 mRNA (PMID 38466202)
- [Vehicle Emissions results in increased abundance of Nitrogen Dioxide] which results in increased methylation of NOS2 gene (PMID 26778509)
- [Vehicle Emissions results in increased abundance of Particulate Matter] which results in decreased methylation of NOS2 gene (PMID 26778509)
- [Vehicle Emissions results in increased abundance of Air Pollutants] which results in decreased expression of NOS3 mRNA (PMID 38466202)
- [Vehicle Emissions results in increased abundance of Particulate Matter] which results in decreased expression of NOS3 mRNA (PMID 30692026)
- [Vehicle Emissions results in increased abundance of Particulate Matter] which results in decreased expression of NOS3 protein (PMID 30692026)
- [Ozone co-treated with Vehicle Emissions] results in increased expression of OLR1 protein (PMID 20980218)
- Fenitrothion promotes the reaction [Vehicle Emissions results in decreased activity of PON1 protein] (PMID 32572764)
- Fenitrothion promotes the reaction [Vehicle Emissions results in decreased expression of PON1 mRNA] (PMID 32572764)
- Plant Preparations inhibits the reaction [Fenitrothion promotes the reaction [Vehicle Emissions results in decreased activity of PON1 protein]] (PMID 32572764)
- Plant Preparations inhibits the reaction [Fenitrothion promotes the reaction [Vehicle Emissions results in decreased expression of PON1 mRNA]] (PMID 32572764)
- Plant Preparations inhibits the reaction [Vehicle Emissions promotes the reaction [Fenitrothion results in decreased activity of PON1 protein]] (PMID 32572764)
- Plant Preparations inhibits the reaction [Vehicle Emissions promotes the reaction [Fenitrothion results in decreased expression of PON1 mRNA]] (PMID 32572764)
- Plant Preparations inhibits the reaction [Vehicle Emissions results in decreased activity of PON1 protein] (PMID 32572764)
- Plant Preparations inhibits the reaction [Vehicle Emissions results in decreased expression of PON1 mRNA] (PMID 32572764)
- Vehicle Emissions promotes the reaction [Fenitrothion results in decreased activity of PON1 protein] (PMID 32572764)
- Vehicle Emissions promotes the reaction [Fenitrothion results in decreased expression of PON1 mRNA] (PMID 32572764)
- Vehicle Emissions results in increased expression of and results in increased activity of PPARA protein (PMID 26419227)
- 2-chloro-5-nitrobenzanilide promotes the reaction [Vehicle Emissions results in decreased expression of PPARG protein] (PMID 24192212)
- hydroxysafflor yellow A inhibits the reaction [2-chloro-5-nitrobenzanilide promotes the reaction [Vehicle Emissions results in decreased expression of PPARG protein]] (PMID 24192212)
- hydroxysafflor yellow A inhibits the reaction [Vehicle Emissions results in decreased expression of PPARG protein] (PMID 24192212)
- [Vehicle Emissions results in increased abundance of Particulate Matter] which results in increased expression of PPARGC1B mRNA (PMID 24536021)
- 2-chloro-5-nitrobenzanilide promotes the reaction [Vehicle Emissions results in decreased activity of PRKACA protein] (PMID 24192212)
- hydroxysafflor yellow A inhibits the reaction [2-chloro-5-nitrobenzanilide promotes the reaction [Vehicle Emissions results in decreased activity of PRKACA protein]] (PMID 24192212)
- hydroxysafflor yellow A inhibits the reaction [Vehicle Emissions results in decreased activity of PRKACA protein] (PMID 24192212)
- [[Vehicle Emissions results in increased abundance of Air Pollutants] which results in increased abundance of Particulate Matter] which results in decreased expression of PRL protein (PMID 35867597)
- Vitamin E inhibits the reaction [Vehicle Emissions results in increased expression of PTGS2 mRNA] (PMID 18234736)
- Quercetin inhibits the reaction [[Vehicle Emissions results in increased abundance of Particulate Matter] which results in increased expression of RELA protein] (PMID 34751495)
- [Vehicle Emissions results in increased abundance of Particulate Matter] which results in increased expression of RELA protein (PMID 34751495)
- Vehicle Emissions results in increased expression of and results in decreased activity of RELA protein (PMID 26419227)
- Vehicle Emissions analog inhibits the reaction [TGFB1 protein results in increased expression of SERPINE1] (PMID 16180011)
- Vehicle Emissions analog inhibits the reaction [TNF protein results in increased expression of SERPINE1] (PMID 16180011)
- [[Vehicle Emissions results in increased abundance of Air Pollutants] which results in increased abundance of Particulate Matter] which results in decreased expression of SLC6A15 mRNA (PMID 35867597)
- [Vehicle Emissions results in increased abundance of Air Pollutants] which results in decreased expression of SOD2 mRNA (PMID 38466202)
- [Vehicle Emissions results in increased abundance of Air Pollutants] which results in decreased expression of SOD2 protein (PMID 38466202)
- [Vehicle Emissions results in increased abundance of Particulate Matter] which results in increased expression of SPP1 protein (PMID 30692026)
- [1,2-naphthoquinone co-treated with Vehicle Emissions] results in increased expression of TACR1 mRNA (PMID 19399481)
- Capsaicin affects the reaction [Vehicle Emissions affects the expression of TACR1 mRNA] (PMID 13680092)
- Capsaicin inhibits the reaction [[1,2-naphthoquinone co-treated with Vehicle Emissions] results in increased expression of TACR1 mRNA] (PMID 19399481)
- Capsaicin promotes the reaction [Vehicle Emissions results in increased expression of TACR1 protein] (PMID 13680092)
- [1,2-naphthoquinone co-treated with Vehicle Emissions] results in increased expression of TACR2 mRNA (PMID 19399481)
- Capsaicin inhibits the reaction [[1,2-naphthoquinone co-treated with Vehicle Emissions] results in increased expression of TACR2 mRNA] (PMID 19399481)
- 2-(2-amino-3-methoxyphenyl)-4H-1-benzopyran-4-one inhibits the reaction [Vehicle Emissions results in increased expression of TGFB1 mRNA] (PMID 12649123)
- SB 203580 inhibits the reaction [Vehicle Emissions results in increased expression of TGFB1 mRNA] (PMID 12649123)
- SN50 peptide inhibits the reaction [Vehicle Emissions results in increased expression of TGFB1 mRNA] (PMID 12649123)
- Acetylcysteine inhibits the reaction [Vehicle Emissions analog results in decreased activity of TGM1 protein] (PMID 15541757)
- Acetylcysteine inhibits the reaction [Vehicle Emissions analog results in decreased activity of TGM2 protein] (PMID 15541757)
- [Vehicle Emissions results in increased abundance of Air Pollutants] which results in increased expression of TIMP1 mRNA (PMID 38466202)
- 2-chloro-5-nitrobenzanilide promotes the reaction [Vehicle Emissions results in increased expression of TNF protein] (PMID 24192212)
- diphenyldiselenide inhibits the reaction [[Vehicle Emissions results in increased abundance of Particulate Matter] which results in increased expression of TNF mRNA] (PMID 36174737)
- diphenyleneiodonium inhibits the reaction [Vehicle Emissions results in increased expression of TNF protein] (PMID 18474546)
- hydroxysafflor yellow A inhibits the reaction [2-chloro-5-nitrobenzanilide promotes the reaction [Vehicle Emissions results in increased expression of TNF protein]] (PMID 24192212)
- hydroxysafflor yellow A inhibits the reaction [Vehicle Emissions results in increased expression of TNF protein] (PMID 24192212)
- Vehicle Emissions inhibits the reaction [Hydralazine results in increased expression of TNF mRNA] (PMID 23415681)
- Vehicle Emissions promotes the reaction [lipopolysaccharide, Escherichia coli O111 B4 results in increased expression of and results in increased secretion of TNF protein] (PMID 21561831)
- [[Vehicle Emissions results in increased abundance of Air Pollutants] which results in increased abundance of Particulate Matter] which results in increased expression of TNF mRNA (PMID 35867597)
- [[Vehicle Emissions results in increased abundance of Air Pollutants] which results in increased abundance of Particulate Matter] which results in increased expression of TNF protein (PMID 35867597)
- [Vehicle Emissions results in increased abundance of Particulate Matter] which results in increased expression of TNF mRNA (PMID 36174737)
- [Vehicle Emissions results in increased abundance of Particulate Matter] which results in increased expression of TNF protein (PMID 24536021, 30692026)
- [Vehicle Emissions results in increased abundance of Air Pollutants] which results in decreased expression of TNFA mRNA (PMID 38466202)
- Fenitrothion promotes the reaction [[Vehicle Emissions results in increased abundance of Particulate Matter] which results in increased expression of TP53 mRNA] (PMID 33393722)
- Plant Preparations inhibits the reaction [Fenitrothion promotes the reaction [[Vehicle Emissions results in increased abundance of Particulate Matter] which results in increased expression of TP53 mRNA]] (PMID 33393722)
- Plant Preparations inhibits the reaction [[Vehicle Emissions results in increased abundance of Particulate Matter] promotes the reaction [Fenitrothion results in increased expression of TP53 mRNA]] (PMID 33393722)
- Plant Preparations inhibits the reaction [[Vehicle Emissions results in increased abundance of Particulate Matter] which results in increased expression of TP53 mRNA] (PMID 33393722)
- [Vehicle Emissions results in increased abundance of Particulate Matter] promotes the reaction [Fenitrothion results in increased expression of TP53 mRNA] (PMID 33393722)
- [Vehicle Emissions results in increased abundance of Particulate Matter] which results in increased expression of TP53 mRNA (PMID 33393722)
- TRPA1 results in increased susceptibility to [Vehicle Emissions co-treated with Aconitine] (PMID 21377951)
- [1,2-naphthoquinone co-treated with Vehicle Emissions] results in increased expression of TRPV1 mRNA (PMID 19399481)
- Capsaicin inhibits the reaction [[1,2-naphthoquinone co-treated with Vehicle Emissions] results in increased expression of TRPV1 mRNA] (PMID 19399481)
- [[Vehicle Emissions results in increased abundance of Air Pollutants] which results in increased abundance of Particulate Matter] which results in decreased expression of TSHB protein (PMID 35867597)
- 2-chloro-5-nitrobenzanilide promotes the reaction [Vehicle Emissions results in increased expression of VCAM1 protein] (PMID 24192212)
- hydroxysafflor yellow A inhibits the reaction [2-chloro-5-nitrobenzanilide promotes the reaction [Vehicle Emissions results in increased expression of VCAM1 protein]] (PMID 24192212)
- hydroxysafflor yellow A inhibits the reaction [Vehicle Emissions results in increased expression of VCAM1 protein] (PMID 24192212)

Effects on cell and tissue processes:
- diphenyldiselenide inhibits the reaction [[Vehicle Emissions results in increased abundance of Particulate Matter] which results in increased acetylcholinesterase activity], in Brain (PMID 36174737)
- [Vehicle Emissions results in increased abundance of Particulate Matter] which results in increased acetylcholinesterase activity, in Brain (PMID 36174737)
- [Vehicle Emissions results in increased abundance of Particulate Matter] which affects amyloid-beta metabolic process, in Cerebral Cortex (PMID 33971107)
- [[Vehicle Emissions results in increased abundance of Particulate Matter] which affects amyloid-beta metabolic process] which results in increased abundance of amyloid beta-protein (1-42), in Cerebral Cortex (PMID 33971107)
- Vehicle Emissions analog results in increased apoptotic process, in Liver, Epithelial Cells, Cell Line (PMID 25500124)
- Vehicle Emissions analog results in increased apoptotic process, in Lung, Epithelial Cells, Cell Line (PMID 25500124)
- Vehicle Emissions results in increased apoptotic process, in Liver (PMID 12919963)
- Vehicle Emissions results in decreased ATP biosynthetic process, in Heart, Mitochondria (PMID 30583160)
- 2-chloro-5-nitrobenzanilide promotes the reaction [Vehicle Emissions results in decreased cAMP biosynthetic process], in Blood Platelets (PMID 24192212)
- hydroxysafflor yellow A inhibits the reaction [2-chloro-5-nitrobenzanilide promotes the reaction [Vehicle Emissions results in decreased cAMP biosynthetic process]], in Blood Platelets (PMID 24192212)
- hydroxysafflor yellow A inhibits the reaction [Vehicle Emissions results in decreased cAMP biosynthetic process], in Blood Platelets (PMID 24192212)
- Vehicle Emissions results in decreased cAMP biosynthetic process, in Blood Platelets (PMID 24192212)
- Vehicle Emissions affects cardiac muscle contraction, in Heart (PMID 23887904)
- [Vehicle Emissions results in increased susceptibility to Dobutamine] which results in increased cardiac muscle contraction, in Heart (PMID 38466202)
- Plant Preparations inhibits the reaction [[Fenitrothion co-treated with Vehicle Emissions] results in increased cardiac muscle hypertrophy], in Fetus, Myocytes, Cardiac (PMID 32572764)
- Plant Preparations inhibits the reaction [Vehicle Emissions results in increased cardiac muscle hypertrophy], in Fetus, Myocytes, Cardiac (PMID 32572764)
- [Vehicle Emissions co-treated with Fenitrothion] results in increased cardiac muscle hypertrophy, in Fetus, Myocytes, Cardiac (PMID 32572764)
- Vehicle Emissions results in increased cardiac muscle hypertrophy, in Fetus, Myocytes, Cardiac (PMID 32572764)
- Vehicle Emissions results in increased cell death, in Brain, Microvessels, Endothelial Cells, Cells, Cultured (PMID 33727093)
- 2-(2-amino-3-methoxyphenyl)-4H-1-benzopyran-4-one inhibits the reaction [Vehicle Emissions results in increased cell population proliferation], in Muscle, Smooth, Vascular, Cells, Cultured (PMID 17645304)
- Acetylcysteine inhibits the reaction [Vehicle Emissions analog results in decreased cell population proliferation], in Heart, Microvessels, Endothelial Cells, Cells, Cultured (PMID 12699905)
- Acetylcysteine inhibits the reaction [Vehicle Emissions results in increased cell population proliferation], in Muscle, Smooth, Vascular, Cells, Cultured (PMID 17645304)
- N-(2-cyclohexyloxy-4-nitrophenyl)methanesulfonamide inhibits the reaction [Vehicle Emissions results in increased cell population proliferation], in Muscle, Smooth, Vascular, Cells, Cultured (PMID 17645304)
- prolinedithiocarbamate inhibits the reaction [Vehicle Emissions results in increased cell population proliferation], in Muscle, Smooth, Vascular, Cells, Cultured (PMID 17645304)
- Vehicle Emissions analog results in decreased cell population proliferation, in Heart, Microvessels, Endothelial Cells, Cells, Cultured (PMID 12699905)
- Vehicle Emissions results in decreased cell population proliferation, in Dopaminergic Neurons, Cells, Cultured (PMID 15319363)
- Vehicle Emissions results in increased cell population proliferation, in Muscle, Smooth, Vascular, Cells, Cultured (PMID 17645304)
- Vehicle Emissions results in decreased cellular metabolic process, in Brain, Microvessels, Endothelial Cells, Cells, Cultured (PMID 33727093)
- [Vehicle Emissions results in increased abundance of Particulate Matter] which results in decreased cellular metabolic process, in Prefrontal Cortex, Neuroglia, Cells, Cultured (PMID 33008094)
- Fenitrothion promotes the reaction [[Vehicle Emissions results in increased abundance of Particulate Matter] which results in increased cellular response to DNA damage stimulus], in Fetus, Kidney (PMID 33393722)
- Fenitrothion promotes the reaction [Vehicle Emissions results in increased cellular response to DNA damage stimulus], in Fetus, Myocardium (PMID 32572764)
- Plant Preparations inhibits the reaction [Fenitrothion promotes the reaction [[Vehicle Emissions results in increased abundance of Particulate Matter] which results in increased cellular response to DNA damage stimulus]], in Fetus, Kidney (PMID 33393722)
- Plant Preparations inhibits the reaction [Fenitrothion promotes the reaction [Vehicle Emissions results in increased cellular response to DNA damage stimulus]], in Fetus, Myocardium (PMID 32572764)
- Plant Preparations inhibits the reaction [Vehicle Emissions promotes the reaction [Fenitrothion results in increased cellular response to DNA damage stimulus]], in Fetus, Myocardium (PMID 32572764)
- Plant Preparations inhibits the reaction [[Vehicle Emissions results in increased abundance of Particulate Matter] promotes the reaction [Fenitrothion results in increased cellular response to DNA damage stimulus]], in Fetus, Kidney (PMID 33393722)
- Plant Preparations inhibits the reaction [[Vehicle Emissions results in increased abundance of Particulate Matter] which results in increased cellular response to DNA damage stimulus], in Fetus, Kidney (PMID 33393722)
- Plant Preparations inhibits the reaction [Vehicle Emissions results in increased cellular response to DNA damage stimulus], in Fetus, Myocardium (PMID 32572764)
- Vehicle Emissions analog results in increased cellular response to DNA damage stimulus, in Liver, Epithelial Cells, Cell Line (PMID 25500124)
- Vehicle Emissions analog results in increased cellular response to DNA damage stimulus, in Lung, Epithelial Cells, Cell Line (PMID 25500124)
- Vehicle Emissions promotes the reaction [Fenitrothion results in increased cellular response to DNA damage stimulus], in Fetus, Myocardium (PMID 32572764)
- [Vehicle Emissions results in increased abundance of Particulate Matter] promotes the reaction [Fenitrothion results in increased cellular response to DNA damage stimulus], in Fetus, Kidney (PMID 33393722)
- [Vehicle Emissions results in increased abundance of Particulate Matter] which results in increased cellular response to DNA damage stimulus, in Fetus, Kidney (PMID 33393722)
- Vehicle Emissions results in increased cellular response to DNA damage stimulus, in Colon, Epithelial Cells (PMID 17764705)
